EMC6 (SGD:S000003937)
Organism: Saccharomyces cerevisiae S288C
Type: Gene Ontology causal activity model

Annotated activities:
- EMC6 acts in protein folding in endoplasmic reticulum [PMID 19325107]
Other statements:
- EMC6 (located in endoplasmic reticulum) [PMID 26928762]
- EMC6 (part of EMC complex) [PMID 19325107]